MNXR94972: 3-Phospho-D-glycerate transport via triose phosphate translocator (from chloroplast)

Reaction: (2R)-3-phosphoglycerate [side 1] + phosphate [side 2] = (2R)-3-phosphoglycerate [side 2] + phosphate [side 1]
Mass and charge balanced. Transport between compartments.

The same reaction in each source database:
- BiGG 3PG_pi_thr (3-Phospho-D-glycerate transport via triose phosphate translocator (from chloroplast)): Phosphate [cytosol] + 3-Phospho-D-glycerate [chloroplast] = 3-Phospho-D-glycerate [cytosol] + Phosphate [chloroplast]
- BiGG 3PGt6pp (3 Phospho D glycerate phosphate antiporter periplasm): 3-Phospho-D-glycerate [cytosol] + Phosphate [periplasm] = Phosphate [cytosol] + 3-Phospho-D-glycerate [periplasm]
- ModelSEED rxn30451 (3-phosphoglycerate transport via phosphate antiport; 3PGt-6): Phosphate [inside] + 3-Phosphoglycerate [outside] = Phosphate [outside] + 3-Phosphoglycerate [inside]
- ModelSEED rxn34084 (JM_Cre_566; 3-phosphoglycerate transport via phosphate antiport): Phosphate [inside] + 3-Phosphoglycerate [outside] = Phosphate [outside] + 3-Phosphoglycerate [inside]
